Atropine degradation pathway (EAWAG Biocatalysis/Biodegradation Database)

This pathway was completed by Lynda Ellis and Shawn Balcome, University of Minnesota.
Atropine is a tropane alkaloid plant natural product. It is used medically as an anti-arrhythmic drug, broncodilator, pupil dilator, and muscarinic antagonist (PubChem, 2011).
Pseudomonas sp. AT3 can grow on atropine as its sole carbon and nitrogen source. The initial step in the degradation is hydrolysis of the atropine ester bond to form tropine and tropate. Tropine is converted to nortropine, which is degraded through oxidative cleavage of the bridging N-C bonds to 6-hydroxycyclohepta-1,4-dione. This is oxidized to cyclohepta-1,3,5-trione. This latter compound is hydrolytically cleaved to 4,6-dioxoheptanoate, which is hydrolyzed to succinate and acetone (Bartholomew et al., 1996). Tropate is oxidized to phenylacetate through phenylmalonate semialdehyde (proposed) and phenylacetaldehyde (Long et al., 1997). Pseudomonas putida L can convert tropate to phenylacetate, possibly by the same mechanism (Stevens and Rörsch, 1971).

Reactions in order from the starting compound:
1. Atropine (CN1[C@H]2CC[C@@H]1CC(C2)OC(=O)C(CO)c1ccccc1) + H2O => Tropine (CN1[C@H]2CC[C@@H]1CC(O)C2) + Tropate (OCC(C([O-])=O)c1ccccc1); catalysed by tropinesterase (EC 3.1.1.10); rule bt0024: Ester to Alcohol + Carboxylate; reference: Bartholomew BA, Smith MJ, Trudgill PW, Hopper DJ. Appl Environ Microbiol (1996) 62(9): 3245-50.
2. Tropine (CN1[C@H]2CC[C@@H]1CC(O)C2) + H2O + O2 => Nortropine (OC1CC2CCC(C1)N2) + Formaldehyde (C=O) + H2O2; catalysed by tropine dehydrogenase (EC 1.5.3.-); rule bt0063: tertiary Amine to secondary Amine + Aldehyde or Ketone; reference: Bartholomew BA, Smith MJ, Trudgill PW, Hopper DJ. Appl Environ Microbiol (1996) 62(9): 3245-50.
3. Tropate (OCC(C([O-])=O)c1ccccc1) + NAD+ => Phenylacetaldehyde (O=CCc1ccccc1) + NADH + H+ + CO2; catalysed by tropate dehydrogenase (EC 1.1.1.-); via [Phenylmalonate semialdehyde]; reference: Long MT, Bartholomew BA, Smith MJ, Trudgill PW, Hopper DJ. J Bacteriol (1997) 179(4): 1044-50.
4. Nortropine (OC1CC2CCC(C1)N2) + 2H2O + 2O2 => 6-Hydroxycyclohepta-1,4-dione (OC1CC(=O)CCC(=O)C1) + 2H2O2; catalysed by no enzyme named; rule bt0063: secondary Amine to Amine + Aldehyde or Ketone; rule bt0063: primary Amine to Aldehyde or Ketone; reference: Bartholomew BA, Smith MJ, Trudgill PW, Hopper DJ. Appl Environ Microbiol (1996) 62(9): 3245-50.
5. Phenylacetaldehyde (O=CCc1ccccc1) + NAD+ + OH- => Phenylacetate + NADH + H+; catalysed by phenylacetaldehyde dehydrogenase (EC 1.2.1.39); rule bt0003: Aldehyde to Carboxylate; reference: Cox HH, Faber BW, Van Heiningen WN, Radhoe H, Doddema HJ, Harder W. Appl Environ Microbiol (1996) 62(4): 1471-4.
6. 6-Hydroxycyclohepta-1,4-dione (OC1CC(=O)CCC(=O)C1) + NAD+ => Cyclohepta-1,3,5-trione (O=C1CCC(=O)CC(=O)C1) + NADH + H+; catalysed by 6-hydroxycyclohepta-1,4-dione dehydrogenase (EC 1.1.1.-); rule bt0002: secondary Alcohol to Ketone; reference: Bartholomew BA, Smith MJ, Trudgill PW, Hopper DJ. Appl Environ Microbiol (1996) 62(9): 3245-50.
7. Cyclohepta-1,3,5-trione (O=C1CCC(=O)CC(=O)C1) + H2O => 4,6-Dioxoheptanoate (CC(=O)CC(=O)CCC([O-])=O); catalysed by cyclohepta-1,3,5-trione hydrolase (EC 3.7.1.-); rule bt0373: 1,3-Diketone to Ketone + Carboxylate; reference: Bartholomew BA, Smith MJ, Trudgill PW, Hopper DJ. Appl Environ Microbiol (1996) 62(9): 3245-50.
8. 4,6-Dioxoheptanoate (CC(=O)CC(=O)CCC([O-])=O) + H2O => Acetone (CC(C)=O) + Succinate ([O-]C(=O)CCC([O-])=O); catalysed by 4,6-dioxoheptanoate hydrolase (EC 3.7.1.-); rule bt0373: 1,3-Diketone to Ketone + Carboxylate; reference: Bartholomew BA, Smith MJ, Trudgill PW, Hopper DJ. Appl Environ Microbiol (1996) 62(9): 3245-50.
Shares reactions with the pathways: Styrene.

Text map:
                 Atropine
            Pseudomonas sp. AT3
                     |
                     |
                     | tropinesterase
                     |
                     |
                     v
           Tropine   +   Tropate ---------------------+
              |                                       |
              |                                       |
              | tropine                               | tropate
              | dehydrogenase                         | dehydrogenase
              |                                       |
              v                                       v
         Nortropine                            [Phenylmalonate]
              |                                 [semialdehyde]
              |                                       |
              v A                                     |
              |                                       |
              |                                       |
              v                                       v
       6-Hydroxycyclo-                        Phenylacetaldehyde
       hepta-1,4-dione                                |
              |                                       |
              | 6-hydroxycyclo-                       | phenylacetaldehyde
              | hepta-1,4-dione                       | dehydrogenase
              | dehydrogenase                         |
              v                                       v
   Cyclohepta-1,3,5-trione                      Phenylacetate
              |                                       |
              |                                       |
              | cyclohepta-1,3,5-trione               |
              | hydrolase                             v
              |                                     to the
              v                                 Phenylacetate
     4,6-Dioxoheptanoate                           Pathway
              |
              |
              | 4,6-dioxoheptanoate
              | hydrolase
              |
              v
   Succinate  +   Acetone
       |             |
       |             |
       |             |
       v             v
  Intermediary  Intermediary
   Metabolism    Metabolism
     (KEGG)        (KEGG)